Pathway figure: The p14-p53-p21 and p16-Rb signaling pathways involved in fibroblast senescence
Paper: Nevus Senescence. Andrew L. Ross, et al. ISRN Dermatol. 2011;2011:642157. PMC3262546, F1
Automatic matches of the figure's words to Homo sapiens gene names (unchecked): MDM2, CDK2, CDK4

Caption: The p14-p53-p21 pathway and the p16-Rb signaling pathways involved in fibroblast senescence. (a) Activated p53 induces expression of p21. The protein p21 binds to cyclin-dependent kinase 2 (CDK2), which in turn impedes CDK2 from complexing with Cyclin E and Cyclin A. Since the CDK2-Cyclin E/A complexes are required for DNA replication to begin, p21 effectively stops cell replication. Mdm2 is a strong antagonist of p53. It not only prevents production of new p53 through transcriptional inhibition, but also exports active p53 from the nucleus and targets it for proteolytic destruction through ubiquitination. The tumor suppressor protein p14 works to upregulate p53 by inhibiting Mdmd2 []. (b) While in its unphosphorylated state, Rb sequesters the transcription factor (E2F) responsible for initiating DNA replication. Unphosphorylated Rb also induces the formation of SAHF, which prevents free E2F from complexing with DNA. When cyclin-dependent kinase 4 (CDK4) complexes with cyclin D, it is able to phosphorylate Rb, thus releasing E2F and allowing DNA replication to occur. The protein p16 works as a tumor suppressor by preventing CDK4 from complexing with cyclin D.
